Organism: Homo sapiens
Source: CORUM
Purification: anti bait coimmunoprecipitation
Reference: PMID 14685242

Subunits (3):
- RELA (RELA proto-oncogene, NF-kB subunit): Transcription factor p65
- COMMD1 (copper metabolism domain containing 1): COMM domain-containing protein 1
- NFKBIA (NFKB inhibitor alpha): NF-kappa-B inhibitor alpha

Complex: MURR1-NF(kappa)Bp65-IKBA complex
Murr1, a gene product known previously for its involvement in copper regulation, inhibits HIV-1 growth in unstimulated CD4+ T cells. This inhibition was mediated in part through its ability to inhibit basal and cytokine-stimulated nuclear factor NF(kappa)B activity.
Functions: canonical NF-kappaB signal transduction
